Organism: Mus musculus
Source: miRTarBase
Content: experimentally tested microRNA to target interactions; genes are those of the organism named

Repressed targets with strong evidence (2):
- Nr3c2 (nuclear receptor subfamily 3, group C, member 2): Luciferase reporter assay, Microarray, qRT-PCR, Western blot (site GUUCCUCUGGAUGAAAAGCCAUA, GUUCCUCUGGAUGAAAAUGAAUA); PMID 24023867
- Smad5 (SMAD family member 5): Luciferase reporter assay, qRT-PCR, Western blot (site UGUAUUGUGCUCUCAAAGCCAUA, UGUAUUGUGCUCUCACAGGCCUA); Luciferase reporter assay, qRT-PCR, Western blot, Other; PMID 18784367, 18723672

Tested and not found to be a functional target (1):
- App (amyloid beta precursor protein): Luciferase reporter assay; PMID 20619502

Weak evidence from HITS-CLIP, PMID 19536157 (2):
Nup133, Adamts14

Weak evidence from HITS-CLIP, PMID 21258322 (2):
- Scd1 (stearoyl-Coenzyme A desaturase 1)
- Mbd4 (methyl-CpG binding domain protein 4)

Weak evidence from HITS-CLIP, PMID 23142080 (1):
Nppc

Weak evidence from HITS-CLIP, PMID 25083871 (2):
Cep170 Aoc3

microRNA: mmu-miR-135a-5p
